Causal activity model. Organism: Danio rerio.

1. activity of jag2a [mutant phenotype: PMID 34962934]
   is causally upstream of or within epidermal cell differentiation [mutant phenotype: PMID 34962934]

Gene products: jag2a

Model: Mucus cell differentiation during epidermal development enabled by enabled by jag2a Drer